Organism: not recorded
EC: 4.3.2.2
Copies in the complex: 4

Reactions catalysed:
Adenylsuccinic acid <=> Fumaric acid + Adenosine monophosphate
SAICAR <=> Fumaric acid + AICAR

Enzyme or complex: Adenylosuccinate lyase (Adsl, UniProt D3ZW08)